2-chloroaniline
Homo sapiens, Comparative Toxicogenomics Database, MeSH C025257

Interactions in context:
- [MPO protein co-treated with Hydrogen Peroxide co-treated with 5,5-dimethyl-1-pyrroline-1-oxide] results in increased metabolism of 2-chloroaniline (PMID 20199096)
- [[MPO protein co-treated with Hydrogen Peroxide co-treated with 5,5-dimethyl-1-pyrroline-1-oxide] results in increased metabolism of 2-chloroaniline] which results in increased expression of MPO protein modified form (PMID 20199096)
